MIR1278 (Homo sapiens): relations recorded in Comparative Toxicogenomics Database

MIR1278 is affected by sodium arsenite [PMID 34032870].